Text mining of the figure suggests these Homo sapiens genes: AGO2, BAX, XIAP, RGS4, EGFR, ABCB1, SP1, STAT3, SHH, MTOR, GSK3B, CDH2, CD44, KLF4, EPHB4, CDC42, CTNNB1
Text mining of the figure suggests these Mus musculus genes: Ago2, Bax, Xiap, Mmp9, Ccnd1, Myc, Bc1, Rgs4, Egfr, Spl, Sp1, Stat3, Hif1a, Shh, Mtor, Gsk3b, Cdh2, Cd44, Klf4, Ephb4, Cdc42, Mmp2, di, Ctnnb1, Cdk4

Caption: Multi-targeted molecular and biological mechanisms in pristimerin treatment. Various targets and pathways are involved in pristimerin treatment, including EGFR/HER2, IGF-1R, PI3K/AKT pathway, NF-κB pathway, ROS generation, MAPK pathway, EphB4/CDC42/N-WASP pathway, Wnt/β-catenin pathway, Shh/Gil1 pathway, HIF-1α/SPHK-1 pathway, Micro RNA, proteasome, telomerase, etc. These molecular events ultimately determine tumor cell fates including cell cycle arrest, apoptosis, autophagy, migration, invasion, metastasis, EMT, CSCs, angiogenesis, etc.
Paper: Cellular and Molecular Mechanisms of Pristimerin in Cancer Therapy: Recent Advances. Run-Ze Chen, et al. Front Oncol. 2021;11:671548. PMC8138054, F3
Pathway figure: Cellular and Molecular Mechanisms of Pristimerin in Cancer Therapy: Recent Advances
